# Isogloboside Gal-iGb4Cer (d18:0)

SwissLipids class SLM:000758273.
Synonyms: beta-D-Gal-(1->3)-beta-D-GalNAc-(1->3)-alpha-D-Gal-(1->3)-beta-D-Gal-(1->4)-beta-D-Glc-(1<->1')-ceramide(d18:0)
Parent class: Isogloboside Gal-iGb4Cer
Formula: C51H91N2O28R
SMILES: O([C@@H]1[C@H](O[C@@H](OC[C@@H]([C@@H](CCCCCCCCCCCCCCC)O)NC(=O)*)[C@@H]([C@H]1O)O)CO)[C@@H]2O[C@@H]([C@@H]([C@@H]([C@H]2O)O[C@H]3O[C@@H]([C@@H]([C@@H]([C@H]3O)O[C@H]4[C@@H]([C@H]([C@H]([C@@H](CO)O4)O)O[C@@H]5O[C@@H]([C@@H]([C@@H]([C@H]5O)O)O)CO)NC(C)=O)O)CO)O)CO
ChEBI: CHEBI:141065
Lipid structures in the class: 85